phaseollin biosynthesis

Organisms with evidence: not recorded in this copy
Source: MetaCyc

Identifier: PWY-3042
Pathway class: Isoflavonoid Phytoalexin Biosynthesis; Isoflavonoid Biosynthesis
Part of: superpathway of pterocarpan biosynthesis (via daidzein)
Linked pathways: (6aR,11aR)-3,9-dihydroxypterocarpan -> (-)-glycinol biosynthesis
Expected taxonomic range: Fabaceae
Expected taxonomic range: Fabaceae

Reaction steps:
1. (6aR,11aR)-3,9-dihydroxypterocarpan + prenyl diphosphate => (-)-phaseollidin + diphosphate (RXN-5111)
   enzyme: dimethylallylpyrophosphate: 3,9-dihydroxypterocarpan 10-dimethylallyl transferase, gene not recorded; inhibited by (-)-phaseollidin (competitive), (-)-phaseollin (competitive)
2. H+ + (-)-phaseollidin + NADPH + oxygen => (-)-phaseollin + NADP+ + 2 H2O (RXN-5112)
   no enzyme is linked to this step in the database
